1,4-Lactone (cpd01222) in ModelSEED biochemistry

formula C4H6O2, charge 0, mass 86.0; SMILES O=C1CCCO1; InChIKey YEJRWHAVMIAJKC-UHFFFAOYSA-N

Synonyms: gamma-Butyrolactone

KEGG C01770

Consumed in:
- H2O + 1,4-Lactone <=> H+ + 4-Hydroxyacid (rxn06461, EC 3.1.1.25)
- H2O + 1,4-Lactone => H+ + 4-Hydroxybutanoate (rxn39414)